Reaction: 9(S)-HPOT <=> 9,10-EOT + H2O
KEGG reaction R07865

## Equation
9(S)-HPOT <=> 9,10-EOT + H2O

## Compounds
H2O (C00001, H2O)
9(S)-HPOT (C16321, C18H30O4)
9,10-EOT (C16324, C18H28O3)

## Substrate-product pairs
9(S)-HPOT / 9,10-EOT (RC02105)

## Pathways
alpha-Linolenic acid metabolism (map00592)
Biosynthesis of secondary metabolites (map01110)

## Enzymes
hydroperoxide dehydratase (EC 4.2.1.92)

## Orthologs
hydroperoxide dehydratase (AOS, CYP74A, K01723): Arabidopsis AOS
